Pathway analysis using all altered genes and proteins
Inorganic Arsenic as a Developmental Toxicant: In Utero Exposure and Alterations in the Developing Rat Lung. Jay S. Petrick, et al. Mol Nutr Food Res. ;53(5):583-591. PMC2882184, F1

Pathway analysis using all altered genes and proteins. The network shown represents the most statistically probable pathways and elements when analyzed from receptor activation to signaling. One canonical pathway, β-catenin, activated through ITGB3 is shown by the broad line. This would ultimately result in altered expression of c-myc, which is a central transcription factor involved with a high percentage of the altered genes and proteins. Genes and proteins that were identified and are in the network are highlighted by large circles. Under expression is represented by black circles (i.e. collagen III) and over expression by white circles (ITGB3). Interactions between elements are defined by the interconnecting lines, for example phosphorylation between GSK3 beta and beta-catenin.

Candidate Homo sapiens genes, from OCR of the figure and alias matching: HBB, EGFR, ITGB3, RPL26, ILK, CTNNB1, RPS16, HOXA10, IRF1, STAT6, STAT1, ESR1, BMI1, RBBP4, MSH6
Candidate Mus musculus genes, from OCR of the figure and alias matching: Hbb, Egfr, Itgb3, Rpl26, Ilk, Ctnnb1, Rps16, Hoxa10, Irf1, Stat6, Stat1, Esr1, Rbbp4, Msh6
